Equation: (2E,6E)-farnesyl diphosphate + H2O = (3S,6E)-nerolidol + diphosphate
Left side:
- (2E,6E)-farnesyl diphosphate [2-trans,6-trans-farnesyl diphosphate(3−)]: CHEBI:175763; formula C15H25O7P2, charge -3; SMILES CC(C)=CCC/C(C)=C/CC/C(C)=C/COP(=O)([O-])OP(=O)([O-])[O-]
- H2O [water]: CHEBI:15377; formula H2O, charge 0; SMILES O
Right side:
- (3S,6E)-nerolidol: CHEBI:59958; formula C15H26O, charge 0; SMILES C=C[C@@](C)(O)CC/C=C(\C)CCC=C(C)C
- diphosphate [diphosphate(3−)]: CHEBI:33019; formula HO7P2, charge -3; SMILES O=P([O-])([O-])OP(=O)([O-])O
Reaction SMILES (left to right): CC(C)=CCC/C(C)=C/CC/C(C)=C/COP(=O)([O-])OP(=O)([O-])[O-].[H]O[H]>>C=C[C@@](C)(O)CC/C=C(\C)CCC=C(C)C.O=P([O-])([O-])OP(=O)([O-])O
Status: approved, chemically balanced.
Specific form of: (2E,6E)-farnesyl diphosphate + H2O = (6E)-nerolidol + diphosphate (RHEA:56984)

Enzymes curated in Swiss-Prot (5 proteins, 4 organisms):
- Fragaria ananassa (Strawberry) (Fragaria chiloensis x Fragaria virginiana): (P0CV94; experimental; PMID:14630967, PMID:15522848); (P0CV95; experimental; PMID:15522848)
- Selaginella moellendorffii (Gemmiferous spikemoss) (Kungiselaginella moellendorffii): SELMODRAFT_413294 (D8RNZ9; experimental; PMID:22908266)
- Zea mays (Maize): TPS2 (Q29VN2; physiological direction left-to-right; experimental; PMID:27662898)
- Fragaria vesca (Woodland strawberry) (Potentilla vesca): (P0CV96)

Literature: PMID:14630967, PMID:10805454, PMID:22908266, PMID:15522848, PMID:17924138, PMID:10482672

Enzyme classification: EC 4.2.3.48, (3S,6E)-nerolidol synthase
Cross-references: MetaCyc RXN-8616; KEGG R08374
Rhea entry RHEA:27530.
